ZSCAN23 (Homo sapiens): relations recorded in Comparative Toxicogenomics Database
This database curates links between chemicals and genes. Its gene-to-gene pairs are inferred by rule, often only because both genes are linked to the same chemical, so the cited papers may not show a direct effect.

ZSCAN23 has its expression controlled by NOG [PMID 27188386].
ZSCAN23 is affected by N(alpha)-methyl-L-tryptophan [PMID 31054353]; benzo[a]pyrene [PMID 27901495]; dorsomorphin [PMID 27188386]; malathion [PMID 37047231]; mercury dichloride [PMID 27188386]; methyl methanesulfonate [PMID 23649840]; p-chloromercuribenzoic acid [PMID 27188386]; paracetamol [PMID 22230336]; trichostatin A [PMID 24935251, 26272509, 27188386]; valproic acid [PMID 26272509]; vorinostat [PMID 27188386]; zinc sulfate [PMID 16330358].